Pathway: adenosylcobalamin biosynthesis
Organism: Haloarcula marismortui (strain ATCC 43049 / DSM 3752 / JCM 8966 / VKM B-1809) (Halobacterium marismortui)

Class: Cofactor biosynthesis

Member: Probable cobyric acid synthase, gene cobQ (rrnAC1938), UniProt Q5V0Z6
  Function: Catalyzes amidations at positions B, D, E, and G on adenosylcobyrinic A,C-diamide. NH(2) groups are provided by glutamine, and one molecule of ATP is hydrogenolyzed for each amidation.
  Evidence for the pathway: by sequence model

Sub-pathway: cob(II)yrinate a,c-diamide from sirohydrochlorin (anaerobic route)
Step 10 of 10: Cobyrinate a,c-diamide synthase, gene cbiA (rrnAC1102), UniProt Q5V341, EC 6.3.5.11
  cob(II)yrinate + 2 L-glutamine + 2 ATP + 2 H2O = cob(II)yrinate a,c diamide + 2 L-glutamate + 2 ADP + 2 phosphate + 2 H(+) [RHEA:26289]
  Cofactors: Mg(2+)
  Function: Catalyzes the ATP-dependent amidation of the two carboxylate groups at positions a and c of cobyrinate, using either L-glutamine or ammonia as the nitrogen source.
  Evidence for the pathway: by sequence model
